A compound

Properties:
* Formula: C7H10O4
* Exact mass: 158.0579
* Mol weight: 158.15

Reactions:
* alpha-Isopropylmalate <=> this compound + H2O (R03968, EC 4.2.1.33)
* (2R,3S)-3-Isopropylmalate <=> this compound + H2O (R04001, EC 4.2.1.33)

Pathways:
* Valine, leucine and isoleucine biosynthesis (map00290)
* Biosynthesis of secondary metabolites (map01110)
* 2-Oxocarboxylic acid metabolism (map01210)

This compound is 2-Isopropylmaleate.
KEGG compound C02631
Also called: beta-Isopropylmaleate

Cross-references:
* PubChem: 5611
* NIKKAJI: J867.346B
